Basak_Cell_2007 (BioModels MODEL8478881246)

Publication: PMID 17254973

This SBML file is a translation of a MatLab model utilized in the following paper. It describes the interplay of IkB and P100 negative feedback to control the cellular localization of the NFkB transcription factor in response to activation of IkB Kinase 1 (IKK1) and IkB Kinase 2 (IKK2).
Soumen Basak, Ha Na Kim, Jeffrey D. Kearns, Vinay Tergaonkar, Ellen O'Dea, Shannon L. Werner, Chris A. Benedict, Carl F. Ware, Gourishankar Ghosh, Inder M. Verma, Alexander Hoffmann. "A Fourth IkB Protein in the NFkB Signaling Module." Cell (2007)
- Introduction:
The original model was written and simulated within MathWorks MatLab 2006a using the ode15s (stiff/NDF) solver. It is highly recommended that those wanting to model this system use the MatLab version which we will freely provide upon request. As always, simulation results vary according to the numerical solver used. In addition, there are also shortcomings in the Stimulation Phase of the model (listed below) that maybe resolved with future versions of SBML.
- SBML Generation :
Translation to SBML Level 2.1 was performed via reconstruction of the model within MathWorks SimBiology Desktop (version 2.1) followed by an Export to SBML.
- Running the model :
Simulations require two sequential runs of the model. It is recommended that you generate a script to pass the final component concentrations from the first run into the initial concentrations of the second.
1. Equilibrium Phase.
- In both phases, total NFkB (0.125 micromole), IKK1 (0.1 micromole), and IKK2 (0.1 micromole) protein remains constant. These exist in free and bound forms.
- Synthesis and degradation reactions are included for IkBa, IkBb, IkBe, and P100 mRNA and protein.
- Equilibrium state nuclear NFkB (NFkBn) levels for combinations of IkB and P100 protein knockouts are included in the Cell paper. Use these to validate whether your simulation time is long enough and whether your solver is behaving properly.
2. Stimulation Phase.
- The simulations of this phase have known shortcomings due to insufficient support by the SBML framework. These include not being able to utilize an interpolation function and lack of delay functions (resolved in SBML 2.2, but not yet in the MathWorks SimBiology tool). Resolution of these should enable recapitulation of the Stimulation Phase results shown in the Cell paper.
- The model input signal is defined as activity profiles for IKK1 and IKK2 (measured via biochemical assays). Profiles are included below for Lympotoxin-Beta (LTB) activation of IKK1 and for Tumor Necrosis Factor (TNF) and Lipopolysaccharide (LPS) activation of IKK2.
- Combinations of IKK1 and IKK2 inputs are possible. In the paper, a pulse stimulation with TNF (IKK2) followed later by LTB (IKK1) stimulation was used.
- The activity profile encodes what fraction of the IKK is able to mediate IkB and P100 protein degradation by acting as a rate constant multiplier.
Specifically....
ikk1_multiplier = IKK1(t) = IKK1 active at time 't', where 1= 100%
pd_c_2pq = pd_c_2pq * ikk1_multiplier;
pd_c_3pqn = pd_c_3pqn * ikk1_multiplier;
ikk2_multiplier = IKK2(t) = IKK2 active at time 't', where 1 = 100%
pd_c_2ai = pd_c_2ai * ikk2_multiplier;
pd_c_2bi = pd_c_2bi * ikk2_multiplier;
pd_c_2ei = pd_c_2ei * ikk2_multiplier;
pd_c_3ain = pd_c_3ain * ikk2_multiplier;
pd_c_3bin = pd_c_3bin * ikk2_multiplier;
pd_c_3ein = pd_c_3ein * ikk2_multiplier;
In the equilibrium phase, the ikk1_multiplier is 0.01 and ikk2_multiplier is 0.001.
- IKK1 activation also regulates the translation rate of P100 and the nuclear IkB/NFkB association rates by unknown mechanisms. We include this in the Stimulation Phase via a fold IKK1 activation multiplier.
ikk1_multipler_tsl_asn = IKK1(t) / IKK1(t=0)
ps_c_p = ps_c_p * ikk1_multiplier_tsl_asn
a_n_an = a_n_an * ikk1_multiplier_tsl_asn
a_n_bn = a_n_bn * ikk1_multiplier_tsl_asn
a_n_en = a_n_en * ikk1_multiplier_tsl_asn
- The IKK profile interpolation does NOT work in the SBML version. Any ideas on how to make it work are appreciated (contact Jeff Kearns).
- In brief, the MatLab version takes in two arrays-- IKK profile versus time -- to create a time-dependent IKK input function via piecewise cubic interpolation. As this creates N-1 polynomials for arrays with N datapoints, it is difficult to incorporate this into SBML via Rules or Events. It might be possible to construct the interpolation function using the tools present in MathML. The MatLab code is included below to help anyone attempt this.
%==========================================================
% GENERATE_IKK_INPUTS
%==========================================================
function ikk1_curve = interpolate_ikk1 (stimulus)
global SIM_TIME;
if (strcmp(stimulus, 'LTB'))
values = [1 1.2 1.4 1.9 2.4 2.6 2.6 2.6] / 100;
time = [0 180 300 480 600 900 1200 2400]; %minutes
elseif (strcmp(stimulus, 'LTB_20hr'))
values = [1 1 1.2 1.4 1.9 2.4 2.6 2.6] / 100;
time = [0 1200 1380 1500 1680 1800 2100 2400];
elseif (strcmp(stimulus, 'basal_1'))
values = [1 1 1 1 1] / 100;
time = [0 360 600 1200 2400];
else
error('Incorrect IKK1 input');
end
ikk1_curve = interp1(time, values, 0:SIM_TIME);
-------------
function ikk2_curve = interpolate_ikk2(stimulus)
global SIM_TIME;
if (strcmp(stimulus, 'TNF_p15'))
values = [0.1 60 100 65 50 36 21 16 10 .1 .1 .1 .1] / 100;
time = [0 5 10 15 20 25 30 45 59 60 360 1200 2400];
elseif (strcmp(stimulus, 'LPS_p45'))
values = [0.1 3 8 24 25 15 8 5 0.1 0.1] / 100;
time = [0 15 30 45 60 120 240 360 600 2400];
elseif (strcmp(stimulus, 'basal_1'))
values = [.1 .1 .1 .1 .1] / 100;
time = [0 360 600 1200 2400];
else
error('Incorrect IKK2 input name');
end
ikk2_curve = interp1(time, values, 0:SIM_TIME);
- mRNA synthesis (transcription) is comprised of a constitutive process and an inducible process. This inducible process is dependent upon the concentration of nuclear NFkB (NFkBn). We know from biochemical assays that the inducible transcription of three of the components (IkBbt, IkBet, and P100t) are delayed and we included this delay strictly within the Stimulation Phase of the MatLab mocel (not in the equilibrium phase). This requires the value of NFkBn at a previous time point. As SimBiology only supports SBML 2.1 (as of January 2007), the delay functions are NOT included in the SBML model. As tools include support SBML 2.2, you can add these reactions.
IkBet = 45 minute delay
IkBbt = 45 minute delay
P100t = 90 minute delay

Compartments: mw59C37890_452A_43C7_AFB8_194AEAEE6E25 (size 1)

Species
- IkBat: symbol mw19ABBAB9_033D_45B4_89B0_1173C750EF0F; initial 0
- IkBa: symbol mwA05350ED_74C7_4D0A_8F6B_B721B3D9E44E; initial 0
- IkBan: symbol mw124FBB79_9937_4631_B70F_17512CD6BE95; initial 0
- IkBaIKK: symbol mwEC71C2D7_4FC4_4D3C_B099_8CC05CD5361E; initial 0
- IkBaNFkB: symbol mwB5B12B45_0F61_44BD_9781_989D8B015906; initial 0.05
- IkBaNFkBn: symbol mwA7D14F2B_20BE_4FF7_83B7_8B24C34D94A6; initial 0
- IkBaIKKNFkB: symbol mw67E597F5_E642_45A3_A377_0BD9CE41467B; initial 0
- NFkB: symbol mw1DF2B13D_BF44_4896_9AC6_554C12929DBB; initial 0
- IKK2: symbol mw1C5A01D2_C490_429F_9B15_7A0246F16CDD; initial 0.1
- NFkBn: symbol mw807513FD_512B_4B7D_B297_31F8E5FDB3EA; initial 0
- IKK1: symbol mw171FF6BD_54E3_440D_AD36_6C127E5F5A18; initial 0.1
- IkBbIKK: symbol mw5B93183E_9221_4104_850B_679B8EDE5D7D; initial 0
- IkBbIKKNFkB: symbol mw1A1F1D84_F419_4E1B_AD93_FCD15689B185; initial 0
- IkBbNFkBn: symbol mwBBB3546E_7D79_4382_B60F_D01B602988E5; initial 0
- IkBbNFkB: symbol mw572EB043_9C5E_4679_B2C4_C1BBC358A670; initial 0.02
- IkBbn: symbol mwEA317F18_0AF8_452F_B4F6_F61C308092D7; initial 0
- IkBb: symbol mwF092F3EF_E400_41EA_9937_B9308631961D; initial 0
- IkBbt: symbol mw4E1A652C_4BB8_4005_ACEF_0D7B8AD3E76D; initial 0
- IkBet: symbol mw3A36107D_B022_4E96_8F5C_DE79794A8D15; initial 0
- IkBe: symbol mw552B855A_A60D_4BF6_8434_4E4FB8D052D0; initial 0
- IkBen: symbol mw0F6EFE80_312A_4680_9FF3_B165FAFD19C8; initial 0
- IkBeNFkB: symbol mwEEA2DEF3_8860_4318_83FB_C798C715DCFE; initial 0.02
- IkBeNFkBn: symbol mwE5D6951D_2500_4DEE_AC30_6C413267A867; initial 0
- IkBeIKKNFkB: symbol mw9D25D350_B758_45F9_8CD7_2D474639A826; initial 0
- IkBeIKK: symbol mw1BEBD247_3F43_41C8_8F32_D14E332E62A8; initial 0
- P100IKK1: symbol mwE1F2CEA4_DEC3_41D9_998F_4F78D61BEAE8; initial 0
- P100IKK1NFkB: symbol mw4AFF3981_A98D_458E_971E_2B0E42EFAE8F; initial 0
- P100NFkBn: symbol mw7552004F_E763_4D5C_8110_F907EC909679; initial 0
- P100NFkB: symbol mw0B4B042A_7998_4874_8240_64407B7B008A; initial 0.01
- P100n: symbol mw8424C3D4_C230_48AA_A166_AC9CBD2F8CF6; initial 0
- P100: symbol mw8F6EBB6C_78A7_46A1_8805_18993C85ECCC; initial 0
- P100t: symbol mw8F36FAC3_F3D4_4951_B279_F14D69873B90; initial 0

Reactions
1. txn_a: (nothing) => IkBat
   rate = mw680ED615_FB2C_40EE_AA4E_67BD9D631DCA
   with mw680ED615_FB2C_40EE_AA4E_67BD9D631DCA (rsu_a) = 0.00011848 uM per min
2. mdeg_a: IkBat => (nothing)
   rate = mwF1C3BE93_5766_427F_89E2_D253ECFC0FA8 * mw19ABBAB9_033D_45B4_89B0_1173C750EF0F
   with mwF1C3BE93_5766_427F_89E2_D253ECFC0FA8 (rd_a) = 0.0252 per min
3. tsl_a: IkBat => IkBat + IkBa
   rate = mwA0158D3B_BA81_428C_8358_BC0CC8CBFBA0 * mw19ABBAB9_033D_45B4_89B0_1173C750EF0F
   with mwA0158D3B_BA81_428C_8358_BC0CC8CBFBA0 (ps_c_a) = 0.02448 per min
4. int_ai: IkBa + IKK2 <=> IkBaIKK
   rate = mw91BCFE25_45F0_4074_B93B_A602FEF1FFCD * mwA05350ED_74C7_4D0A_8F6B_B721B3D9E44E * mw1C5A01D2_C490_429F_9B15_7A0246F16CDD - mw44E29ACB_7690_4828_8D79_34C53F3585F8 * mwEC71C2D7_4FC4_4D3C_B099_8CC05CD5361E
   with mw91BCFE25_45F0_4074_B93B_A602FEF1FFCD (a_c_ai) = 1.35 per uM per min, mw44E29ACB_7690_4828_8D79_34C53F3585F8 (d_c_ai) = 0.075 per min
5. int_an: IkBa + NFkB <=> IkBaNFkB
   rate = mwBDFA95F1_6272_437A_B98D_DB70336CB20E * mwA05350ED_74C7_4D0A_8F6B_B721B3D9E44E * mw1DF2B13D_BF44_4896_9AC6_554C12929DBB - mw7448A18E_6165_40A6_9268_8C044D96C21E * mwB5B12B45_0F61_44BD_9781_989D8B015906
   with mwBDFA95F1_6272_437A_B98D_DB70336CB20E (a_c_an) = 30 per uM per min, mw7448A18E_6165_40A6_9268_8C044D96C21E (d_c_an) = 6e-05 per min
6. int_an_n: IkBan + NFkBn <=> IkBaNFkBn
   rate = mw20E5E4E8_8E04_4E20_808C_D5AA8E876BCF / mw8C2B5D7B_4FA4_4E89_A27A_CA338EFAD309 * mw124FBB79_9937_4631_B70F_17512CD6BE95 * mw807513FD_512B_4B7D_B297_31F8E5FDB3EA - mw088BC83F_55E6_4974_9876_E18D1ACBC7BF * mwA7D14F2B_20BE_4FF7_83B7_8B24C34D94A6
   with mw20E5E4E8_8E04_4E20_808C_D5AA8E876BCF (a_n_an) = 30 per uM per min, mw088BC83F_55E6_4974_9876_E18D1ACBC7BF (d_n_an) = 6e-05 per min
7. int_2ani: IkBaNFkB + IKK2 <=> IkBaIKKNFkB
   rate = mwE0BF3AC2_3943_46F0_8AE1_E5B9DF46B51E * mwB5B12B45_0F61_44BD_9781_989D8B015906 * mw1C5A01D2_C490_429F_9B15_7A0246F16CDD - mw9D5B4DB6_C389_4EC2_98BF_3E697903CF28 * mw67E597F5_E642_45A3_A377_0BD9CE41467B
   with mwE0BF3AC2_3943_46F0_8AE1_E5B9DF46B51E (a_c_2ani) = 11.1 per uM per min, mw9D5B4DB6_C389_4EC2_98BF_3E697903CF28 (d_c_2ani) = 0.075 per min
8. int_2ain: IkBaIKK + NFkB <=> IkBaIKKNFkB
   rate = mwEF21C53D_3068_4E83_BC80_40173ECFE267 * mwEC71C2D7_4FC4_4D3C_B099_8CC05CD5361E * mw1DF2B13D_BF44_4896_9AC6_554C12929DBB - mw6D13C5C4_3BED_4EBE_9E60_4495D888C2A0 * mw67E597F5_E642_45A3_A377_0BD9CE41467B
   with mwEF21C53D_3068_4E83_BC80_40173ECFE267 (a_c_2ain) = 30 per uM per min, mw6D13C5C4_3BED_4EBE_9E60_4495D888C2A0 (d_c_2ain) = 6e-05 per min
9. deg_a: IkBa => (nothing)
   rate = mw6848A003_3200_416B_BD08_36D3B753AB2F * mwA05350ED_74C7_4D0A_8F6B_B721B3D9E44E
   with mw6848A003_3200_416B_BD08_36D3B753AB2F (pd_c_a) = 0.12 per min
10. deg_a_n: IkBan => (nothing)
   rate = mwEB8785AF_45EF_467C_9A3F_62241A899471 * mw124FBB79_9937_4631_B70F_17512CD6BE95
   with mwEB8785AF_45EF_467C_9A3F_62241A899471 (pd_n_a) = 0.12 per min
11. deg_an_n: IkBaNFkBn => NFkBn
   rate = mw686CC533_8431_46D1_B015_A35B1EB9A2E4 * mwA7D14F2B_20BE_4FF7_83B7_8B24C34D94A6
   with mw686CC533_8431_46D1_B015_A35B1EB9A2E4 (pd_n_2an) = 6e-05 per min
12. deg_an: IkBaNFkB => NFkB
   rate = mw720F5022_07DE_4651_B802_178F3872EF9B * mwB5B12B45_0F61_44BD_9781_989D8B015906
   with mw720F5022_07DE_4651_B802_178F3872EF9B (pd_c_2an) = 6e-05 per min
13. deg_ai: IkBaIKK => IKK2
   rate = mw1175D0C9_AC5B_4C0C_8433_A6702F7E58F3 * mwEC71C2D7_4FC4_4D3C_B099_8CC05CD5361E * mw93120CDF_92CE_4EDC_9284_518E355A2432
   with mw1175D0C9_AC5B_4C0C_8433_A6702F7E58F3 (pd_c_2ai) = 0.0018 per min
14. deg_ain: IkBaIKKNFkB => IKK2 + NFkB
   rate = mwEEB8AB03_8DF6_4E1E_B197_B379AA79FBFC * mw67E597F5_E642_45A3_A377_0BD9CE41467B * mw93120CDF_92CE_4EDC_9284_518E355A2432
   with mwEEB8AB03_8DF6_4E1E_B197_B379AA79FBFC (pd_c_3ain) = 0.36 per min
15. loc_a: IkBa <=> IkBan
   rate = mwAB5499F2_95A4_45DE_B63F_28D00E49E46D * mwA05350ED_74C7_4D0A_8F6B_B721B3D9E44E - mw19EBBB5B_997A_42D7_9CCF_994986B66067 * mw124FBB79_9937_4631_B70F_17512CD6BE95
   with mwAB5499F2_95A4_45DE_B63F_28D00E49E46D (in_a) = 0.09 per min, mw19EBBB5B_997A_42D7_9CCF_994986B66067 (ex_a) = 0.012 per min
16. loc_an: IkBaNFkB <=> IkBaNFkBn
   rate = mwAD40AA90_FEF8_4D97_AB9A_7678224D8871 * mwB5B12B45_0F61_44BD_9781_989D8B015906 - mw95CAC439_702E_4077_B3BF_258680B31DC4 * mwA7D14F2B_20BE_4FF7_83B7_8B24C34D94A6
   with mwAD40AA90_FEF8_4D97_AB9A_7678224D8871 (in_2an) = 0.276 per min, mw95CAC439_702E_4077_B3BF_258680B31DC4 (ex_2an) = 0.828 per min
17. loc_n: NFkB <=> NFkBn
   rate = mw4AC293DD_1D58_4184_BA32_C09790F20A24 * mw1DF2B13D_BF44_4896_9AC6_554C12929DBB - mw92CAF1C2_35E2_41DC_9F01_2D060CAB1CA4 * mw807513FD_512B_4B7D_B297_31F8E5FDB3EA
   with mw4AC293DD_1D58_4184_BA32_C09790F20A24 (in_n) = 5.4 per min, mw92CAF1C2_35E2_41DC_9F01_2D060CAB1CA4 (ex_n) = 0.0048 per min
18. itxn_a: (nothing) => IkBat
   modifier: NFkBn (raises the rate)
   rate = mwE655735D_A5E1_45E4_85F2_62E36C689DB4 * mw807513FD_512B_4B7D_B297_31F8E5FDB3EA^3
   with mwE655735D_A5E1_45E4_85F2_62E36C689DB4 (rsr_an) = 9.504 per uMsquared per min
19. itxn_b: (nothing) => IkBbt
   modifier: NFkBn (raises the rate)
   rate = mw850E8855_1ECD_455C_9656_638646EB50DC * mw807513FD_512B_4B7D_B297_31F8E5FDB3EA^3
   with mw850E8855_1ECD_455C_9656_638646EB50DC (rsr_bn) = 0.02 per uMsquared per min
20. loc_bn: IkBbNFkB <=> IkBbNFkBn
   rate = mw057DB399_0AC5_4276_A182_C4E3F15F1BFF * mw572EB043_9C5E_4679_B2C4_C1BBC358A670 - mw574DC643_FB83_442E_9559_7E52C3A65F4D * mwBBB3546E_7D79_4382_B60F_D01B602988E5
   with mw057DB399_0AC5_4276_A182_C4E3F15F1BFF (in_2bn) = 0.0276 per min, mw574DC643_FB83_442E_9559_7E52C3A65F4D (ex_2bn) = 0.414 per min
21. loc_b: IkBb <=> IkBbn
   rate = mw396FD8D1_1681_4C7D_AC50_C5B6AB6E0735 * mwF092F3EF_E400_41EA_9937_B9308631961D - mwF2050BF0_1AFC_4FFF_9CD0_417DC9584C0C * mwEA317F18_0AF8_452F_B4F6_F61C308092D7
   with mw396FD8D1_1681_4C7D_AC50_C5B6AB6E0735 (in_b) = 0.009 per min, mwF2050BF0_1AFC_4FFF_9CD0_417DC9584C0C (ex_b) = 0.012 per min
22. deg_bin: IkBbIKKNFkB => IKK2 + NFkB
   rate = mw7DB7179E_0C98_488B_B7FF_EC163B6B3C78 * mw1A1F1D84_F419_4E1B_AD93_FCD15689B185 * mw93120CDF_92CE_4EDC_9284_518E355A2432
   with mw7DB7179E_0C98_488B_B7FF_EC163B6B3C78 (pd_c_3bin) = 0.12 per min
23. deg_bi: IkBbIKK => IKK2
   rate = mwFC3DEA47_87C3_4B06_85D8_BCE94FB4066D * mw5B93183E_9221_4104_850B_679B8EDE5D7D * mw93120CDF_92CE_4EDC_9284_518E355A2432
   with mwFC3DEA47_87C3_4B06_85D8_BCE94FB4066D (pd_c_2bi) = 0.0006 per min
24. deg_bn: IkBbNFkB => NFkB
   rate = mw406B1FE8_8774_451F_8740_CD3175CDD1CD * mw572EB043_9C5E_4679_B2C4_C1BBC358A670
   with mw406B1FE8_8774_451F_8740_CD3175CDD1CD (pd_c_2bn) = 6e-05 per min
25. deg_bn_n: IkBbNFkBn => NFkBn
   rate = mw81677C00_D501_4326_88EF_60965199EA8B * mwBBB3546E_7D79_4382_B60F_D01B602988E5
   with mw81677C00_D501_4326_88EF_60965199EA8B (pd_n_2bn) = 6e-05 per min
26. deg_b_n: IkBbn => (nothing)
   rate = mw49185562_B05D_40BD_B94C_14EAF38002EB * mwEA317F18_0AF8_452F_B4F6_F61C308092D7
   with mw49185562_B05D_40BD_B94C_14EAF38002EB (pd_n_b) = 0.18 per min
27. deg_b: IkBb => (nothing)
   rate = mw72B5FB9C_E1EA_4CF5_ACF4_DABCD2134969 * mwF092F3EF_E400_41EA_9937_B9308631961D
   with mw72B5FB9C_E1EA_4CF5_ACF4_DABCD2134969 (pd_c_b) = 0.18 per min
28. int_2bin: IkBbIKK + NFkB <=> IkBbIKKNFkB
   rate = mwA25F4B21_3277_4130_85AD_D1FE65A93348 * mw5B93183E_9221_4104_850B_679B8EDE5D7D * mw1DF2B13D_BF44_4896_9AC6_554C12929DBB - mwE90E802E_4537_4D5E_B6B3_6D6081E3B5FF * mw1A1F1D84_F419_4E1B_AD93_FCD15689B185
   with mwA25F4B21_3277_4130_85AD_D1FE65A93348 (a_c_2bin) = 30 per uM per min, mwE90E802E_4537_4D5E_B6B3_6D6081E3B5FF (d_c_2bin) = 6e-05 per min
29. int_2bni: IkBbNFkB + IKK2 <=> IkBbIKKNFkB
   rate = mwC780AC28_784E_4717_A44F_D2C9D457419F * mw572EB043_9C5E_4679_B2C4_C1BBC358A670 * mw1C5A01D2_C490_429F_9B15_7A0246F16CDD - mw45F38F2F_2E06_4F01_964E_78BE65CF6ACC * mw1A1F1D84_F419_4E1B_AD93_FCD15689B185
   with mwC780AC28_784E_4717_A44F_D2C9D457419F (a_c_2bni) = 2.88 per uM per min, mw45F38F2F_2E06_4F01_964E_78BE65CF6ACC (d_c_2bni) = 0.105 per min
30. int_bn_n: IkBbn + NFkBn <=> IkBbNFkBn
   rate = mw939D7584_7FCA_4542_9B8B_D243C998B680 / mw8C2B5D7B_4FA4_4E89_A27A_CA338EFAD309 * mwEA317F18_0AF8_452F_B4F6_F61C308092D7 * mw807513FD_512B_4B7D_B297_31F8E5FDB3EA - mwD3EA4E8E_79EC_48BE_A73A_E1D9B3876298 * mwBBB3546E_7D79_4382_B60F_D01B602988E5
   with mw939D7584_7FCA_4542_9B8B_D243C998B680 (a_n_bn) = 30 per uM per min, mwD3EA4E8E_79EC_48BE_A73A_E1D9B3876298 (d_n_bn) = 6e-05 per min
31. int_bn: IkBb + NFkB <=> IkBbNFkB
   rate = mwD177DA33_5804_4358_8F29_8D2293FD40F6 * mwF092F3EF_E400_41EA_9937_B9308631961D * mw1DF2B13D_BF44_4896_9AC6_554C12929DBB - mw3BD5FD2E_894E_4832_87E2_199A3E5E23B9 * mw572EB043_9C5E_4679_B2C4_C1BBC358A670
   with mwD177DA33_5804_4358_8F29_8D2293FD40F6 (a_c_bn) = 30 per uM per min, mw3BD5FD2E_894E_4832_87E2_199A3E5E23B9 (d_c_bn) = 6e-05 per min
32. int_bi: IkBb + IKK2 <=> IkBbIKK
   rate = mw554BDCD1_EF8B_4A00_85EF_605FABCDC342 * mwF092F3EF_E400_41EA_9937_B9308631961D * mw1C5A01D2_C490_429F_9B15_7A0246F16CDD - mw4C22E35A_414D_4EDC_A573_FC5A8EDD5F24 * mw5B93183E_9221_4104_850B_679B8EDE5D7D
   with mw554BDCD1_EF8B_4A00_85EF_605FABCDC342 (a_c_bi) = 0.36 per uM per min, mw4C22E35A_414D_4EDC_A573_FC5A8EDD5F24 (d_c_bi) = 0.105 per min
33. tsl_b: IkBbt => IkBbt + IkBb
   rate = mwF0AA9106_3B8C_4B41_8D02_8BCD747F2376 * mw4E1A652C_4BB8_4005_ACEF_0D7B8AD3E76D
   with mwF0AA9106_3B8C_4B41_8D02_8BCD747F2376 (ps_c_b) = 0.02448 per min
34. mdeg_b: IkBbt => (nothing)
   rate = mwFA58F214_CA9B_4629_A012_C443552620CD * mw4E1A652C_4BB8_4005_ACEF_0D7B8AD3E76D
   with mwFA58F214_CA9B_4629_A012_C443552620CD (rd_b) = 0.00336 per min
35. txn_b: (nothing) => IkBbt
   rate = mw3AA0BD0A_7769_495C_9523_FD53E2EAB255
   with mw3AA0BD0A_7769_495C_9523_FD53E2EAB255 (rsu_b) = 4.272e-05 uM per min
36. txn_e: (nothing) => IkBet
   rate = mwA35C1EEF_D83A_443C_B11B_907FB34AF853
   with mwA35C1EEF_D83A_443C_B11B_907FB34AF853 (rsu_e) = 6.1e-06 uM per min
37. mdeg_e: IkBet => (nothing)
   rate = mw6646997C_5C09_4731_9797_F71AECC7C487 * mw3A36107D_B022_4E96_8F5C_DE79794A8D15
   with mw6646997C_5C09_4731_9797_F71AECC7C487 (rd_e) = 0.00672 per min
38. tsl_e: IkBet => IkBet + IkBe
   rate = mw32D89E99_27DE_48F0_A338_7481EADCEAD3 * mw3A36107D_B022_4E96_8F5C_DE79794A8D15
   with mw32D89E99_27DE_48F0_A338_7481EADCEAD3 (ps_c_e) = 0.02448 per min
39. int_ei: IkBe + IKK2 <=> IkBeIKK
   rate = mwE0E297EB_ECEB_47FC_8D6A_E05C7EF6F357 * mw552B855A_A60D_4BF6_8434_4E4FB8D052D0 * mw1C5A01D2_C490_429F_9B15_7A0246F16CDD - mwF2B2DDE7_E14F_45A9_BB9E_C3C113CE3A16 * mw1BEBD247_3F43_41C8_8F32_D14E332E62A8
   with mwE0E297EB_ECEB_47FC_8D6A_E05C7EF6F357 (a_c_ei) = 0.54 per uM per min, mwF2B2DDE7_E14F_45A9_BB9E_C3C113CE3A16 (d_c_ei) = 0.105 per min
40. int_en: IkBe + NFkB <=> IkBeNFkB
   rate = mw0FEB865E_38B8_410C_9F34_FC02C4F9B5EB * mw552B855A_A60D_4BF6_8434_4E4FB8D052D0 * mw1DF2B13D_BF44_4896_9AC6_554C12929DBB - mwE9ABC0FE_BD97_4907_BC2C_D60B160AE556 * mwEEA2DEF3_8860_4318_83FB_C798C715DCFE
   with mw0FEB865E_38B8_410C_9F34_FC02C4F9B5EB (a_c_en) = 30 per uM per min, mwE9ABC0FE_BD97_4907_BC2C_D60B160AE556 (d_c_en) = 6e-05 per min
41. int_en_n: IkBen + NFkBn <=> IkBeNFkBn
   rate = mw9BCB5648_1392_4000_ACF9_294685AB49E5 / mw8C2B5D7B_4FA4_4E89_A27A_CA338EFAD309 * mw0F6EFE80_312A_4680_9FF3_B165FAFD19C8 * mw807513FD_512B_4B7D_B297_31F8E5FDB3EA - mw8BFEDB23_3E3A_45A1_97E2_8F5E1A0AF99F * mwE5D6951D_2500_4DEE_AC30_6C413267A867
   with mw9BCB5648_1392_4000_ACF9_294685AB49E5 (a_n_en) = 30 per uM per min, mw8BFEDB23_3E3A_45A1_97E2_8F5E1A0AF99F (d_n_en) = 6e-05 per min
42. int_2eni: IkBeNFkB + IKK2 <=> IkBeIKKNFkB
   rate = mw48DB5A9E_E3CB_414F_9292_F8CA00AC4127 * mwEEA2DEF3_8860_4318_83FB_C798C715DCFE * mw1C5A01D2_C490_429F_9B15_7A0246F16CDD - mw46A1C3C8_41D9_4911_9E1E_464B98D10FB1 * mw9D25D350_B758_45F9_8CD7_2D474639A826
   with mw48DB5A9E_E3CB_414F_9292_F8CA00AC4127 (a_c_2eni) = 4.2 per uM per min, mw46A1C3C8_41D9_4911_9E1E_464B98D10FB1 (d_c_2eni) = 0.105 per min
43. int_2ein: IkBeIKK + NFkB <=> IkBeIKKNFkB
   rate = mwD9505A51_5883_411A_BC00_A6BBBB8743BC * mw1BEBD247_3F43_41C8_8F32_D14E332E62A8 * mw1DF2B13D_BF44_4896_9AC6_554C12929DBB - mw7AF047E4_E859_4F58_8498_C7D5F012E138 * mw9D25D350_B758_45F9_8CD7_2D474639A826
   with mwD9505A51_5883_411A_BC00_A6BBBB8743BC (a_c_2ein) = 30 per uM per min, mw7AF047E4_E859_4F58_8498_C7D5F012E138 (d_c_2ein) = 6e-05 per min
44. deg_e: IkBe => (nothing)
   rate = mw88D7EBE9_0D4A_44AB_8BA8_79C87A367896 * mw552B855A_A60D_4BF6_8434_4E4FB8D052D0
   with mw88D7EBE9_0D4A_44AB_8BA8_79C87A367896 (pd_c_e) = 0.18 per min
45. deg_e_n: IkBen => (nothing)
   rate = mw69CBAF3E_F052_45FA_9042_EE8AABC74CFA * mw0F6EFE80_312A_4680_9FF3_B165FAFD19C8
   with mw69CBAF3E_F052_45FA_9042_EE8AABC74CFA (pd_n_e) = 0.18 per min
46. deg_en_n: IkBeNFkBn => NFkBn
   rate = mwBC435808_E0DC_4A01_9169_6FB299E61F47 * mwE5D6951D_2500_4DEE_AC30_6C413267A867
   with mwBC435808_E0DC_4A01_9169_6FB299E61F47 (pd_n_2en) = 6e-05 per min
47. deg_en: IkBeNFkB => NFkB
   rate = mwE96864BE_E2FE_4B2A_AD16_D933E2674208 * mwEEA2DEF3_8860_4318_83FB_C798C715DCFE
   with mwE96864BE_E2FE_4B2A_AD16_D933E2674208 (pd_c_2en) = 6e-05 per min
48. deg_ei: IkBeIKK => IKK2
   rate = mwED134488_DD2E_4E98_A420_908A2930D749 * mw1BEBD247_3F43_41C8_8F32_D14E332E62A8 * mw93120CDF_92CE_4EDC_9284_518E355A2432
   with mwED134488_DD2E_4E98_A420_908A2930D749 (pd_c_2ei) = 0.0018 per min
49. deg_ein: IkBeIKKNFkB => NFkB + IKK2
   rate = mw82A590BD_EFBC_48E7_88EC_30FF3457E0DD * mw9D25D350_B758_45F9_8CD7_2D474639A826 * mw93120CDF_92CE_4EDC_9284_518E355A2432
   with mw82A590BD_EFBC_48E7_88EC_30FF3457E0DD (pd_c_3ein) = 0.18 per min
50. loc_e: IkBe <=> IkBen
   rate = mwEBAFAE9D_D036_4B1D_B3AC_CC01E6B69B75 * mw552B855A_A60D_4BF6_8434_4E4FB8D052D0 - mw6C92C992_B5C9_45AB_BA74_C05143192335 * mw0F6EFE80_312A_4680_9FF3_B165FAFD19C8
   with mwEBAFAE9D_D036_4B1D_B3AC_CC01E6B69B75 (in_e) = 0.045 per min, mw6C92C992_B5C9_45AB_BA74_C05143192335 (ex_e) = 0.012 per min
51. loc_en: IkBeNFkB <=> IkBeNFkBn
   rate = mw52C94006_3C5D_4532_90CF_2892EC93A6CF * mwEEA2DEF3_8860_4318_83FB_C798C715DCFE - mwA694FA0F_225D_4119_BDED_DC0520028F28 * mwE5D6951D_2500_4DEE_AC30_6C413267A867
   with mw52C94006_3C5D_4532_90CF_2892EC93A6CF (in_2en) = 0.138 per min, mwA694FA0F_225D_4119_BDED_DC0520028F28 (ex_2en) = 0.414 per min
52. itxn_e: (nothing) => IkBet
   modifier: NFkBn (raises the rate)
   rate = mwC2AC08D1_1FF9_45D1_BF68_9EF3811820B6 * mw807513FD_512B_4B7D_B297_31F8E5FDB3EA^3
   with mwC2AC08D1_1FF9_45D1_BF68_9EF3811820B6 (rsr_en) = 1.28 per uMsquared per min
53. itxn_p: (nothing) => P100t
   modifier: NFkBn (raises the rate)
   rate = mw004791CF_FC0F_4371_B603_FB749156BDFE * mw807513FD_512B_4B7D_B297_31F8E5FDB3EA^3
   with mw004791CF_FC0F_4371_B603_FB749156BDFE (rsr_pn) = 1.6 per uMsquared per min
54. loc_pn: P100NFkB <=> P100NFkBn
   rate = mwE63DB9A0_0F05_4075_AF11_83EE9F5F1ECE * mw0B4B042A_7998_4874_8240_64407B7B008A - mw6CDCCCFA_DD59_44FC_B98C_97F6B1AE8ED7 * mw7552004F_E763_4D5C_8110_F907EC909679
   with mwE63DB9A0_0F05_4075_AF11_83EE9F5F1ECE (in_2pn) = 0.276 per min, mw6CDCCCFA_DD59_44FC_B98C_97F6B1AE8ED7 (ex_2pn) = 0.414 per min
55. loc_p: P100 <=> P100n
   rate = mw182EE6CC_A453_4F85_A7C6_60D919F88124 * mw8F6EBB6C_78A7_46A1_8805_18993C85ECCC - mw5D7F0E06_F3E3_42EE_88C0_FD7F194876F8 * mw8424C3D4_C230_48AA_A166_AC9CBD2F8CF6
   with mw182EE6CC_A453_4F85_A7C6_60D919F88124 (in_p) = 0.045 per min, mw5D7F0E06_F3E3_42EE_88C0_FD7F194876F8 (ex_p) = 0.012 per min
56. deg_pqn: P100IKK1NFkB => NFkB + IKK1
   rate = mw2A37606F_D76A_4C24_B92C_BE0E8F025D88 * mw4AFF3981_A98D_458E_971E_2B0E42EFAE8F * mw2614338A_31E0_45BA_AD09_5F237BDED3D4
   with mw2A37606F_D76A_4C24_B92C_BE0E8F025D88 (pd_c_3pqn) = 0.18 per min
57. deg_pqi: P100IKK1 => IKK1
   rate = mw009E05E2_D0E7_4D50_BFC3_32CD71389D69 * mwE1F2CEA4_DEC3_41D9_998F_4F78D61BEAE8 * mw2614338A_31E0_45BA_AD09_5F237BDED3D4
   with mw009E05E2_D0E7_4D50_BFC3_32CD71389D69 (pd_c_2pq) = 0.0012 per min
58. deg_pn: P100NFkB => NFkB
   rate = mwE06D7E5A_4C09_4B0A_97E3_DC31B30286AA * mw0B4B042A_7998_4874_8240_64407B7B008A
   with mwE06D7E5A_4C09_4B0A_97E3_DC31B30286AA (pd_c_2pn) = 6e-05 per min
59. deg_pn_n: P100NFkBn => NFkBn
   rate = mwEF2F8706_2C63_4CB0_87E5_D0883DFB2AE1 * mw7552004F_E763_4D5C_8110_F907EC909679
   with mwEF2F8706_2C63_4CB0_87E5_D0883DFB2AE1 (pd_n_2pn) = 6e-05 per min
60. deg_p_n: P100n => (nothing)
   rate = mw4FCE0472_D841_49F1_B9B5_AF5B8175E471 * mw8424C3D4_C230_48AA_A166_AC9CBD2F8CF6
   with mw4FCE0472_D841_49F1_B9B5_AF5B8175E471 (pd_n_p) = 0.18 per min
61. deg_p: P100 => (nothing)
   rate = mwC7BF3C1D_AF94_4A3F_A0CB_8DDDF71CD948 * mw8F6EBB6C_78A7_46A1_8805_18993C85ECCC
   with mwC7BF3C1D_AF94_4A3F_A0CB_8DDDF71CD948 (pd_c_p) = 0.12 per min
62. int_2pqn: P100IKK1 + NFkB <=> P100IKK1NFkB
   rate = mw47BDA79B_7392_4E8C_83AB_D3B3DFC1CDA1 * mwE1F2CEA4_DEC3_41D9_998F_4F78D61BEAE8 * mw1DF2B13D_BF44_4896_9AC6_554C12929DBB - mwDF2A8F97_C7E0_413E_B11B_CC6ED8BE7232 * mw4AFF3981_A98D_458E_971E_2B0E42EFAE8F
   with mw47BDA79B_7392_4E8C_83AB_D3B3DFC1CDA1 (a_c_2pqn) = 30 per uM per min, mwDF2A8F97_C7E0_413E_B11B_CC6ED8BE7232 (d_c_2pqn) = 6e-05 per min
63. int_2pnq: P100NFkB + IKK1 <=> P100IKK1NFkB
   rate = mw67DBC35D_6ABA_4E03_A921_AA3E88FCDA17 * mw0B4B042A_7998_4874_8240_64407B7B008A * mw171FF6BD_54E3_440D_AD36_6C127E5F5A18 - mwD92573EF_F264_4A6E_BEAD_E92450068365 * mw4AFF3981_A98D_458E_971E_2B0E42EFAE8F
   with mw67DBC35D_6ABA_4E03_A921_AA3E88FCDA17 (a_c_2pnq) = 4.2 per uM per min, mwD92573EF_F264_4A6E_BEAD_E92450068365 (d_c_2pnq) = 6e-05 per min
64. int_pn_n: P100n + NFkBn <=> P100NFkBn
   rate = mw26B7B864_5E6E_4AD8_B2F5_38F6BB6B3359 * mw8424C3D4_C230_48AA_A166_AC9CBD2F8CF6 * mw807513FD_512B_4B7D_B297_31F8E5FDB3EA - mw5D9D6005_9286_4332_8738_BC3E7E078A62 * mw7552004F_E763_4D5C_8110_F907EC909679
   with mw26B7B864_5E6E_4AD8_B2F5_38F6BB6B3359 (a_n_pn) = 30 per uM per min, mw5D9D6005_9286_4332_8738_BC3E7E078A62 (d_n_pn) = 6e-05 per min
65. int_pn: P100 + NFkB <=> P100NFkB
   rate = mw69DAD6D7_571C_48A7_8D5C_1CDAF7EF70D2 * mw8F6EBB6C_78A7_46A1_8805_18993C85ECCC * mw1DF2B13D_BF44_4896_9AC6_554C12929DBB - mw468F480C_35B4_4F69_94FA_46AC7A0DED27 * mw0B4B042A_7998_4874_8240_64407B7B008A
   with mw69DAD6D7_571C_48A7_8D5C_1CDAF7EF70D2 (a_c_pn) = 30 per uM per min, mw468F480C_35B4_4F69_94FA_46AC7A0DED27 (d_c_pn) = 6e-05 per min
66. int_pq: P100 + IKK1 <=> P100IKK1
   rate = mw53F92736_04DE_4F91_A427_FCBCB260201D * mw8F6EBB6C_78A7_46A1_8805_18993C85ECCC * mw171FF6BD_54E3_440D_AD36_6C127E5F5A18 - mw6EC58689_5A9A_4C44_AC2B_41BAED140A7F * mwE1F2CEA4_DEC3_41D9_998F_4F78D61BEAE8
   with mw53F92736_04DE_4F91_A427_FCBCB260201D (a_c_pq) = 0.54 per uM per min, mw6EC58689_5A9A_4C44_AC2B_41BAED140A7F (d_c_pq) = 0.105 per min
67. tsl_p: P100t => P100t + P100
   rate = mw728CC8A4_DC00_4FA2_ABE5_3774B51FF124 / mw8C2B5D7B_4FA4_4E89_A27A_CA338EFAD309 * mw8F36FAC3_F3D4_4951_B279_F14D69873B90
   with mw728CC8A4_DC00_4FA2_ABE5_3774B51FF124 (ps_c_p) = 0.02448 per min
68. mdeg_p: P100t => (nothing)
   rate = mwE1697786_BFD3_483D_8455_2C241CF3B1A4 * mw8F36FAC3_F3D4_4951_B279_F14D69873B90
   with mwE1697786_BFD3_483D_8455_2C241CF3B1A4 (rd_p) = 0.00168 per min
69. txn_p: (nothing) => P100t
   rate = mwD56EBBDF_1386_42CF_9FC0_CB4D44AD52B9
   with mwD56EBBDF_1386_42CF_9FC0_CB4D44AD52B9 (rsu_p) = 6.1e-06 uM per min

Parameters
mw2614338A_31E0_45BA_AD09_5F237BDED3D4 (ikk1_multiplier) = 0.01; mw93120CDF_92CE_4EDC_9284_518E355A2432 (ikk2_multiplier) = 0.001; mw8C2B5D7B_4FA4_4E89_A27A_CA338EFAD309 (ikk1_multiplier_tsl_asn) = 1